Novel Resolvin D2 receptor axis in infectious inflammation
Novel Resolvin D2 receptor axis in infectious inflammation. Nan Chiang, et al. J Immunol. ;198(2):842-851. PMC5225078, F6

RvD2-DRV2 interactions initiate (i) Gαs protein coupling, leading to activation of cAMP-PKA signaling pathway and (ii) phosphorylation of STAT3, that contributed to macrophage phagocytosis.

Possible Homo sapiens genes, matched automatically to the figure's text: PRKAR2A, PRKAR2B, PRKAR1B, PRKAR1A, PRKACG, STAT3, PRKACB, PRKACA
